MIR595 (Homo sapiens): relations recorded in Comparative Toxicogenomics Database

MIR595 is affected by 17beta-estradiol [PMID 24877718]; progesterone [PMID 22950660]; sodium arsenite [PMID 29207610].